Ubiquitin-conjugating enzyme E2 N (gene UBE2N, UniProt P61088, HMDBP00654, locus 12q22); also called Bendless-like ubiquitin-conjugating enzyme, Ubc13, Ubiquitin carrier protein N, Ubiquitin-protein ligase N, UbcH13

Organism: Homo sapiens
Type: enzyme
EC: 2.3.2.23
Location: Nucleus; Cytoplasm
General function: Involved in acid-amino acid ligase activity
Specific function: The UBE2V1-UBE2N and UBE2V2-UBE2N heterodimers catalyze the synthesis of non-canonical 'Lys-63'-linked polyubiquitin chains. This type of polyubiquitination does not lead to protein degradation by the proteasome. Mediates transcriptional activation of target genes. Plays a role in the control of progress through the cell cycle and differentiation. Plays a role in the error-free DNA repair pathway and contributes to the survival of cells after DNA damage. Acts together with the E3 ligases, HLTF and SHPRH, in the 'Lys-63'-linked poly-ubiquitination of PCNA upon genotoxic stress, which is required for DNA repair. Appears to act together with E3 ligase RNF5 in the 'Lys-63'-linked polyubiquitination of JKAMP thereby regulating JKAMP function by decreasing its association with components of the proteasome and ERAD. Promotes TRIM5 capsid-specific restriction activity and the UBE2V1-UBE2N heterodimer acts in concert with TRIM5 to generate 'Lys-63'-linked polyubiquitin chains which activate the MAP3K7/TAK1 complex which in turn results in the induction and expression of NF-kappa-B and MAPK-responsive inflammatory genes (By similarity).
Domains: UQ_con (PF00179)

Reactions:
Adenosine triphosphate + ubiquitin + protein lysine = Adenosine monophosphate + Pyrophosphate + protein N-ubiquityllysine (experimental data)

Associated metabolites:
Adenosine monophosphate; Pyrophosphate; Adenosine triphosphate; Phosphate

Pathways:
protein ubiquitination; Ubiquitin mediated proteolysis (map04120)

Gene Ontology:
Biological process: innate immune response; proteolysis; positive regulation of I-kappaB kinase/NF-kappaB cascade; DNA double-strand break processing; double-strand break repair via homologous recombination; positive regulation of NF-kappaB transcription factor activity; cytokine-mediated signaling pathway; MyD88-dependent toll-like receptor signaling pathway; Toll signaling pathway; toll-like receptor 1 signaling pathway; toll-like receptor 2 signaling pathway; toll-like receptor 4 signaling pathway; positive regulation of DNA repair; T cell receptor signaling pathway; postreplication repair; protein K63-linked ubiquitination; histone ubiquitination; nucleotide-binding oligomerization domain containing signaling pathway; positive regulation of histone modification; positive regulation of ubiquitin-protein ligase activity; regulation of histone ubiquitination
Cellular component: cytosol; nucleus; ubiquitin ligase complex; UBC13-MMS2 complex; UBC13-UEV1A complex
Function: catalytic activity; ligase activity; ligase activity, forming carbon-nitrogen bonds; acid-amino acid ligase activity; small conjugating protein ligase activity
Molecular function: ATP binding; ubiquitin binding; ubiquitin-protein ligase activity
Process: metabolic process; biological regulation; regulation of biological process; regulation of metabolic process; regulation of macromolecule metabolic process; macromolecule metabolic process; macromolecule modification; protein modification process; post-translational protein modification; regulation of protein metabolic process

References:
PMID 15489334, PMID 19608861, PMID 19413330, PMID 20061386, PMID 17130289, PMID 17108083, PMID 19340006, PMID 8902611, PMID 16122702, PMID 10089880, PMID 14562038, PMID 16112642, PMID 16215985, PMID 17135271, PMID 18316726, PMID 18719106, PMID 19203578, PMID 19269966, PMID 18615712, PMID 11473255